VEGF pathway and site of action of the inhibitors
Update on anti-angiogenic therapy in non-small cell lung cancer: Are we making progress?. Grzegorz Korpanty, et al. J Thorac Dis. 2011 Mar;3(1):19-29. PMC3256499, F2

Text mining of the figure suggests these Homo sapiens genes: VEGFA, VEGFB, VEGFC
